UTP30 (SGD:S000001768)
GO-CAM causal activity model. Organism: Saccharomyces cerevisiae S288C.

Annotated activities:
- UTP30 has no recorded molecular function [no data found: GO_REF:0000015]
- UTP30 acts in ribosomal small subunit biogenesis [physical interaction: PMID 21724601]
Other statements:
- UTP30 (located in nucleolus) [high throughput direct assay: PMID 14562095]
- UTP30 (located in nucleus) [high throughput direct assay: PMID 14562095]
- UTP30 (part of 90S preribosome) [high throughput direct assay: PMID 12150911]